ENC1 (Homo sapiens): relations recorded in Comparative Toxicogenomics Database
Pathway Commons computed the links between genes from records about chemicals. Many just mean that two genes share a chemical or a treatment in the cited papers.

ENC1 has its expression controlled by ESR1 [PMID 19059307]; ESR2 [PMID 19059307]; NOG [PMID 27188386]; PPARA [PMID 19710929]; TGFB1 [PMID 30165855]; TP53 [PMID 16391388].
ENC1 is affected by (S)-colchicine [PMID 24211769]; 17alpha-ethynylestradiol [PMID 18936297, 20170705]; 17beta-estradiol [PMID 14699072, 17404688, 20068009, 20660070, 25321415, 30165855]; 17beta-hydroxy-5alpha-androstan-3-one [PMID 18007998]; 2,3,7,8-tetrachlorodibenzodioxine [PMID 19684285, 33387578, 34747641]; 2-methylcholine [PMID 21179406]; 5-aza-2'-deoxycytidine [PMID 18803327]; Archazolid B [PMID 25218289]; Arsenic Trioxide [PMID 22521957]; Didecyldimethylammonium [PMID 32763356]; Enterolactone [PMID 19167446]; Lactic Acid [PMID 30851411]; N-Nitrosopyrrolidine [PMID 32234424]; Resveratrol [PMID 12002526, 12569576, 19167446, 26667767]; Tanshinone I [PMID 15849732]; acrolein [PMID 32699268]; adenine [PMID 24211769]; afimoxifene [PMID 21233418]; aflatoxin B1 [PMID 20106945, 22100608, 22484513, 23385219, 23630614, 25378103 and 2 more]; all-trans-retinoic acid [PMID 16604517, 20530235, 21934132, 23724009, 23830798, 33167477]; alpha-pinene [PMID 32699268]; arsenite(3-) [PMID 22959463]; benzene [PMID 19162166]; benzo[a]pyrene [PMID 20064835, 21839799, 22610609, 27901495, 32234424]; benzo[a]pyrene diol epoxide I [PMID 20018196].
ENC1 is affected by bisphenol A [PMID 18007998, 20170705, 25181051, 29275510, 30903817, 32145629 and 1 more]; cadmium atom [PMID 35301059]; carbaryl [PMID 27829164]; casticin [PMID 27862857]; chenodeoxycholic acid [PMID 32152650]; cobalt dichloride [PMID 19320972]; copper(II) sulfate [PMID 19549813]; coumestrol [PMID 19167446]; crocidolite asbestos [PMID 19446018, 25351596]; cycloheximide [PMID 19684285]; cyclosporin A [PMID 20106945, 22147139, 25562108, 27989131, 32152650]; deoxycholic acid [PMID 32152650]; dorsomorphin [PMID 27188386]; doxorubicin [PMID 25896364, 29803840, 30031762]; estrogen [PMID 21233418]; ethyl methanesulfonate [PMID 23649840]; formaldehyde [PMID 23649840, 27664576, 28937961]; genistein [PMID 22228119]; glycochenodeoxycholic acid [PMID 32152650]; glycocholic acid [PMID 32152650]; glycodeoxycholic acid [PMID 32152650]; hydrogen peroxide [PMID 20044591, 26846883, 32949572]; leflunomide [PMID 24136188, 28988120]; lipopolysaccharide [PMID 26667767, 28070326]; menadione [PMID 20044591].
ENC1 is affected by methyl methanesulfonate [PMID 23649840]; methylmercury chloride [PMID 26272509, 28001369]; mifepristone [PMID 17584828]; naphthoquinone [PMID 23811387]; nefazodone [PMID 32152650]; nickel sulfate [PMID 16780908]; obeticholic acid [PMID 27939613]; ozone [PMID 32699268]; paracetamol [PMID 22230336, 29067470, 33387578]; phenylmercury acetate [PMID 27188386]; pirinixic acid [PMID 19710929]; polychlorobiphenyl [PMID 21334430]; progesterone [PMID 17404688, 20660070]; raloxifene hydrochloride [PMID 14699072, 19059307]; silicon dioxide [PMID 25351596, 25895662]; sodium arsenite [PMID 28589171, 29301061]; sulforaphane [PMID 31838189]; sunitinib [PMID 31533062]; tamoxifen [PMID 14699072, 19059307]; temozolomide [PMID 31758290]; thapsigargin [PMID 22378314]; trichostatin A [PMID 18803327, 24935251, 26272509, 27188386]; tunicamycin [PMID 22378314, 29453283]; valproic acid [PMID 20546886, 23527032, 24383497, 25979313, 28001369, 29154799]; volatile organic compound [PMID 32699268].
ENC1 is affected by vorinostat [PMID 26272509, 27188386].